4-hydroxyproline betaine 2-epimerase
Rhea reaction RHEA:51884

Enzyme classification: EC 5.1.1.22, 4-hydroxyproline betaine 2-epimerase
Equation: L-proline betaine = D-proline betaine
Participants:
- L-proline betaine: CHEBI:35280; formula C7H13NO2, charge 0; SMILES C[N+]1(C)CCC[C@H]1C(=O)[O-]
- D-proline betaine: CHEBI:134398; formula C7H13NO2, charge 0; SMILES C[N+]1(C)CCC[C@@H]1C(=O)[O-]
Reaction SMILES (left to right): C[N+]1(C)CCC[C@H]1C(=O)[O-]>>C[N+]1(C)CCC[C@@H]1C(=O)[O-]
Status: approved, chemically balanced.
Gene Ontology function: GO:0047661 amino-acid racemase activity
Cross-references: KEGG R11631; MetaCyc RXN-15941
Specific form of: an L-alpha-amino acid = a D-alpha-amino acid (RHEA:18317)

Enzymes curated in Swiss-Prot (2 proteins, 2 organisms):
- Paracoccus denitrificans (strain Pd 1222): hpbD, 4-hydroxyproline betaine 2-epimerase (A1B198; experimental; PMID:24056934, PMID:24520058)
- Salipiger bermudensis (strain DSM 26914 / JCM 13377 / KCTC 12554 / HTCC2601) (Pelagibaca bermudensis): hpbD, 4-hydroxyproline betaine 2-epimerase (Q0FPQ4; experimental; PMID:24056934)

Literature: PMID:24056934, PMID:24520058
